Fluorescein
Homo sapiens, Comparative Toxicogenomics Database, MeSH D019793

Fluorescein results in decreased activity of protein:
- KCNH2 (PMID 28551711)

Interactions in context:
- [CYP2C19 protein results in increased metabolism of dibenzylfluorescein] which results in increased chemical synthesis of Fluorescein (PMID 23850985)
- Tranylcypromine inhibits the reaction [[CYP2C19 protein results in increased metabolism of dibenzylfluorescein] which results in increased chemical synthesis of Fluorescein] (PMID 23850985)
- [CYP2C9 protein results in increased metabolism of dibenzylfluorescein] which results in increased chemical synthesis of Fluorescein (PMID 23850985)
- Sulfaphenazole inhibits the reaction [[CYP2C9 protein results in increased metabolism of dibenzylfluorescein] which results in increased chemical synthesis of Fluorescein] (PMID 23850985)
- Fluorescein inhibits the reaction [SLC22A6 protein results in increased uptake of p-Aminohippuric Acid] (PMID 11602689)
- bisphenol A inhibits the reaction [SLCO1B3 protein results in increased uptake of Fluorescein] (PMID 27989701)
- bisphenol F promotes the reaction [SLCO1B3 protein results in increased uptake of Fluorescein] (PMID 27989701)
- Probenecid inhibits the reaction [SLCO1B3 protein results in increased uptake of Fluorescein] (PMID 27989701)
- SLCO1B3 protein results in increased uptake of Fluorescein (PMID 27989701)
- tetrabromobisphenol A inhibits the reaction [SLCO1B3 protein results in increased uptake of Fluorescein] (PMID 27989701)
- Cyclosporine promotes the reaction [SLCO3A1 protein results in increased uptake of Fluorescein] (PMID 28887287)
- simvastatin acid affects the reaction [SLCO3A1 protein results in increased uptake of Fluorescein] (PMID 28887287)
- SLCO3A1 protein results in increased uptake of Fluorescein (PMID 28887287)
- UGT2B15 protein results in increased metabolism of Fluorescein (PMID 7835232)

Effects on cell and tissue processes:
- [[Hesperidin affects cellular response to X-ray] which affects cell-cell adhesion] which affects the transport of Fluorescein, in Caco-2 Cells (PMID 38442786)
- [Glyphosate affects establishment of endothelial barrier] which results in increased transport of Fluorescein, in Brain, Microvessels, Endothelial Cells, Cells, Cultured (PMID 30605748)
